MNXR119077: reaction in the MetaNetX namespace

Reaction: 3-aminobutan-2-ol + acetate = N-(3-hydroxybutan-2-yl)acetamide + H2O
Mass and charge balanced.
EC numbers: 3.5.1

The same reaction in each source database:
- MetaCyc RXN-15018: N-(3-hydroxybutan-2-yl)acetamide + H2O => 3-amino-2-butanol + acetate
- ModelSEED rxn47345: H2O + N-(3-hydroxybutan-2-yl)acetamide = Acetate + 3-amino-2-butanol
